Transcription factor: Hoxa10 (homeobox A10)
Species: Mus musculus
Database: TRRUST v2
Content: regulatory links found by sentence-based text mining and checked by hand

Activated targets (2):
- Dkk1 (dickkopf WNT signaling pathway inhibitor 1): PMID 17234739
- Gfi1 (growth factor independent 1 transcription repressor): PMID 17234739

Repressed targets (1):
- Phgdh (3-phosphoglycerate dehydrogenase): PMID 19778996

Targets reported both ways (1):
- Tdo2 (tryptophan 2,3-dioxygenase): PMID 20959529

Targets, direction not stated (3):
- Gata1 (GATA binding protein 1): PMID 17234739
- Hlf (HLF transcription factor, PAR bZIP family): PMID 17234739
- Mylk (myosin, light polypeptide kinase): PMID 15886193
